MNXR187532: reaction in the MetaNetX namespace

Reaction: (S)-1-hydroxy-N-methylcanadine (MNXM1372180) + Reduced flavin (MNXM728242) + O2 (MNXM735438) = Flavin (MNXM729101) + (13S,14R)-1,13-Dihydroxy-cis-N-methylcanadine (MNXM746515) + H2O (WATER)
Not balanced or not checked.
Compounds:
- (S)-1-hydroxy-N-methylcanadine (MNXM1372180; chebi:141633), C21H24NO5, charge 1, SMILES COC1=CC=C2C[C@H]3C4=C(O)C5=C(C=C4CC[N+]3(C)CC2=C1OC)OCO5
- Reduced flavin (MNXM728242; seedM:cpd21035), C12H11N4O2*, charge 0, SMILES [*]N1C2=CC(C)=C(C)C=C2NC2C(=O)NC(=O)N=C21
- O2 (MNXM735438; chebi:15379), O2, charge 0, SMILES O=O
- Flavin (MNXM729101; seedM:cpd11630), C12H9N4O2*, charge 0, SMILES [*]N1C2=CC(C)=C(C)C=C2N=C2C(=O)NC(=O)N=C21
- (13S,14R)-1,13-Dihydroxy-cis-N-methylcanadine (MNXM746515; keggC:C21587), C21H24NO6, charge 1, SMILES COC1=CC=C2C(=C1OC)C[N@+]1(C)CCC3=C(C(O)=C4OCOC4=C3)[C@@H]1[C@H]2O
- H2O (WATER; mnx:WATER), H2O, charge 0, SMILES [H]O[H]
EC numbers: 1.14.14.fk

The same reaction in each source database:
- ModelSEED rxn47592: O2 + Reduced flavin + (S)-1-hydroxy-N-methylcanadine = H2O + H+ + Flavin + (13S,14R)-1,13-dihydroxy-N-methylcanadine
